Organism: Pseudomonas aeruginosa PAO1
Location: Cytoplasmic
General function: phosphorelay signal transduction system, regulation of transcription, DNA-templated
Specific function: sequence-specific DNA binding transcription factor activity, DNA binding

Protein: probable transcriptional regulator (PA2376)